Reaction: NADP(+) + (3R)-3-Hydroxyacyl-[acyl-carrier protein] = acetoacetyl-[acp] + NADPH
Not balanced or not checked.
Compounds:
- NADP(+) (MNXM5; chebi:58349), C21H25N7O17P3, charge -3, SMILES NC(=O)C1=CC=C[N+]([C@@H]2O[C@H](COP(=O)([O-])OP(=O)([O-])OC[C@H]3O[C@@H](N4C=NC5=C4N=CN=C5N)[C@H](OP(=O)([O-])[O-])[C@@H]3O)[C@@H](O)[C@H]2O)=C1
- (3R)-3-Hydroxyacyl-[acyl-carrier protein] (MNXM738485; biggM:3haACP), C15H27N2O9PS*, charge -1, SMILES [*]OP(=O)([O-])OCC(C)(C)C(O)C(=O)NCCC(=O)NCCSC(=O)CC(C)O
- acetoacetyl-[acp] (MNXM727386; chebi:2393), C4H5O2S*, charge 0, SMILES [*]SC(=O)CC(C)=O
- NADPH (MNXM738702; chebi:57783), C21H26N7O17P3, charge -4, SMILES NC(=O)C1=CN([C@@H]2O[C@H](COP(=O)([O-])OP(=O)([O-])OC[C@H]3O[C@@H](N4C=NC5=C4N=CN=C5N)[C@H](OP(=O)([O-])[O-])[C@@H]3O)[C@@H](O)[C@H]2O)C=CC1

The same reaction in each source database:
- BiGG: (3R)-3-Hydroxyacyl-[acyl-carrier protein] + Nicotinamide adenine dinucleotide phosphate = Acetoacetyl-ACP + H+ + Nicotinamide adenine dinucleotide phosphate - reduced
- BiGG: Nicotinamide adenine dinucleotide phosphate + (3R)-3-Hydroxyacyl-[acyl-carrier protein] = Acetoacetyl-ACP + H+ + Nicotinamide adenine dinucleotide phosphate - reduced

Names: 3-oxoacyl-[acyl-carrier-protein] reductase (n-C4:0); 3-oxoacyl-[acyl-carrier-protein]reductase(n-C4:0),apicoplast; 3-oxoacyl-[acyl-carrier-protein] reductase
EC numbers: 1.1.1.100 (3-oxoacyl-[acyl-carrier-protein] reductase)
Source identifiers: BiGG 3OAR40, BiGG 3OAR40c
MetaNetX MNXR152669
